Reaction: Alcohols (MNXM491162) + H2O (WATER) = RH (MNXM730255) + H2O2 (MNXM732620)
Not balanced or not checked.
Compounds:
- Alcohols (MNXM491162; seedM:cpd22318), HO*, charge 0, SMILES [*]O[H]
- H2O (WATER; mnx:WATER), H2O, charge 0, SMILES [H]O[H]
- RH (MNXM730255; seedM:cpd11855), *, charge 0, SMILES [*]
- H2O2 (MNXM732620; chebi:16240), H2O2, charge 0, SMILES [H]OO[H]

The same reaction in each source database:
- ModelSEED: H2O2 + RH = H2O + Alcohols

Names: unspecific peroxygenase
EC numbers: 1.11.2.1 (unspecific peroxygenase)
Source identifiers: ModelSEED rxn42552
MetaNetX MNXR184671
